# Ednrb
Organism: Mus musculus
Protein name: Endothelin receptor type B

Ligands in cell-cell communication lists:
Edn3 (Endothelin-3): listed by Baccin 2020, Cain 2020, CellChatDB v2, CellTalkDB, ConnectomeDB2025, Ding 2016, LIANA mouse consensus, NicheNet v1, OmniPath ligrecextra, Skelly 2018, Yuzwa 2016; EDN signalling; secreted signaling; KEGG: mmu04080; stimulation; secreted ligand; curators' verdict: correct; PMID 16381603, 11982704, 1713452, 2175397, 7524189, 8001160, 8086489, 8904635, 8440682, 15629009, 30413709, 7509919, 8460684
Edn1 (Endothelin-1): listed by Baccin 2020, Cain 2020, CellChatDB v2, CellTalkDB, ConnectomeDB2025, LIANA mouse consensus, NicheNet v1, OmniPath ligrecextra, Skelly 2018; EDN signalling; secreted signaling; KEGG: mmu04080; inferred from the human pair; predicted; stimulation; Cytokine; secreted ligand; curators' verdict: correct; PMID 27451097, 30919368, 16381603, 12972292, 1713452, 2175397, 7524189, 16713569, 16597412, 8440682, 36882417, 23597562, 15629009, 37096326
Edn2 (Endothelin-2): listed by Baccin 2020, Cain 2020, CellChatDB v2, CellTalkDB, ConnectomeDB2025, LIANA mouse consensus, NicheNet v1, OmniPath ligrecextra, Skelly 2018; EDN signalling; secreted signaling; KEGG: mmu04080; inferred from the human pair; predicted; secreted ligand; curators' verdict: not expressed; PMID 16381603, 2175397, 14659083, 8440682, 18199583, 15629009
Gdnf (Glial cell line-derived neurotrophic factor): listed by Cain 2020, LIANA mouse consensus, OmniPath ligrecextra, Skelly 2018; PMID 32196115
Gnai2 (Guanine nucleotide-binding protein G(i) subunit alpha-2): listed by Cain 2020, LIANA mouse consensus, OmniPath ligrecextra, Skelly 2018; PMID 32196115
Agt (Angiotensinogen): listed by NicheNet v1; predicted
Anxa1 (Annexin A1): listed by NicheNet v1; predicted
App (Amyloid-beta precursor protein): listed by NicheNet v1; predicted
Avp (Vasopressin-neurophysin 2-copeptin): listed by NicheNet v1; predicted
Cck (Cholecystokinin): listed by NicheNet v1; predicted
D9Mgc40e: listed by Yuzwa 2016
F2 (Prothrombin): listed by NicheNet v1; predicted
Gast (Gastrin): listed by NicheNet v1; predicted
Gcg (Pro-glucagon): listed by NicheNet v1; predicted
Ghrl (Appetite-regulating hormone): listed by NicheNet v1; predicted
Gnrh1 (Progonadoliberin-1): listed by NicheNet v1; predicted
Grp (Gastrin-releasing peptide): listed by NicheNet v1; predicted
Hcrt (Hypocretin neuropeptide precursor): listed by NicheNet v1; predicted
Kiss1 (Metastasis-suppressor KiSS-1): listed by NicheNet v1; predicted
Kng1 (Kininogen-1): listed by NicheNet v1; predicted
Nmb (Neuromedin-B): listed by NicheNet v1; predicted
Nms (Neuromedin-S): listed by NicheNet v1; predicted
Nmu (Neuromedin-U): listed by NicheNet v1; predicted
Npff (Pro-FMRFamide-related neuropeptide FF): listed by NicheNet v1; predicted
Nps (Neuropeptide S): listed by NicheNet v1; predicted
Nts (Neurotensin/neuromedin N): listed by NicheNet v1; predicted
Oxt (Oxytocin-neurophysin 1): listed by NicheNet v1; predicted
Pmch (Pro-MCH): listed by NicheNet v1; predicted
Prok1 (Prokineticin-1): listed by NicheNet v1; predicted
Prok2 (Prokineticin-2): listed by NicheNet v1; predicted
Qrfp (Orexigenic neuropeptide QRFP): listed by NicheNet v1; predicted
Saa1 (Serum amyloid A-1 protein): listed by NicheNet v1; predicted
Tac1 (Protachykinin-1): listed by NicheNet v1; predicted
Tac2: listed by NicheNet v1; predicted
Trh (Pro-thyrotropin-releasing hormone): listed by NicheNet v1; predicted
Uts2 (Urotensin-2): listed by NicheNet v1; predicted
Uts2b (Urotensin-2B): listed by NicheNet v1; predicted
Xcl1 (Lymphotactin): listed by NicheNet v1; predicted